Structural Basis for Selective Oxidation of Phosphorylated Ethylphenols by Cytochrome P450 Monooxygenase CreJ
Structural Basis for Selective Oxidation of Phosphorylated Ethylphenols by Cytochrome P450 Monooxygenase CreJ. Sheng Dong, et al. Appl Environ Microbiol. 2021 Jun;87(11):e00018-21. PMC8208161, F1

The p-cresol biodegradation pathway in Corynebacterium glutamicum (A) and the developed chemomimetic bio-oxidation system for p- and m-substituted alkylphenols (B). Bold arrows indicate the major metabolic pathway mediated by P450 CreJ.
